Curated chemical-gene interactions, Comparative Toxicogenomics Database
Organism: Ciona intestinalis

The compound results in increased activity of protein:
- VDR-A (PMID 22206814)

Compound: pectenotoxin 2 (MeSH C098380)
